Pathway: L-proline biosynthesis
Organism: Haemophilus influenzae (strain ATCC 51907 / DSM 11121 / KW20 / Rd)

Class: Amino-acid biosynthesis

Sub-pathway: L-glutamate 5-semialdehyde from L-glutamate
Step 1 of 2: Glutamate 5-kinase, gene proB (HI_0900), UniProt P43763, EC 2.7.2.11
  L-glutamate + ATP = L-glutamyl 5-phosphate + ADP [RHEA:14877]
  Location: Cytoplasm
  Function: Catalyzes the transfer of a phosphate group to glutamate to form L-glutamate 5-phosphate.
  Evidence for the pathway: by sequence model
Step 2 of 2: Gamma-glutamyl phosphate reductase, gene proA (HI_1239), UniProt P45121, EC 1.2.1.41
  L-glutamate 5-semialdehyde + phosphate + NADP(+) = L-glutamyl 5-phosphate + NADPH + H(+) [RHEA:19541]
  Location: Cytoplasm
  Function: Catalyzes the NADPH-dependent reduction of L-glutamate 5-phosphate into L-glutamate 5-semialdehyde and phosphate. The product spontaneously undergoes cyclization to form 1-pyrroline-5-carboxylate.
  Evidence for the pathway: by sequence model

Sub-pathway: L-proline from L-glutamate 5-semialdehyde
Step 1 of 1: Pyrroline-5-carboxylate reductase, gene proC (HI_0307), UniProt P43869, EC 1.5.1.2
  L-proline + NADP(+) = (S)-1-pyrroline-5-carboxylate + NADPH + 2 H(+) [RHEA:14109]
  L-proline + NAD(+) = (S)-1-pyrroline-5-carboxylate + NADH + 2 H(+) [RHEA:14105]
  Location: Cytoplasm
  Function: Catalyzes the reduction of 1-pyrroline-5-carboxylate (PCA) to L-proline.
  Evidence for the pathway: by sequence model
